Nrxn2 (MGI:MGI:1096362)
Organism: Mus musculus
Type: Gene Ontology causal activity model

Annotated activities:
- Nrxn2 has calcium channel regulator activity [genetic interaction: PMID 12827191]
- Nrxn2 acts causally upstream of or within neurotransmitter secretion [genetic interaction: PMID 12827191]
- Nrxn2 acts causally upstream of or within synapse assembly [genetic interaction: PMID 12827191]
- Nrxn2 acts causally upstream of or within chemical synaptic transmission [genetic interaction: PMID 12827191]
- Nrxn2 has protein binding; input Cbln2 [physical interaction: PMID 21356198]
- Nrxn2 has protein binding; input Cbln1 [physical interaction: PMID 21356198]
- Nrxn2 has protein binding; input Cbln4 [physical interaction: PMID 21356198]
Other statements:
- Nrxn2 (located in presynaptic membrane) [sequence alignment: PMID 12827191]
- Nrxn2 (part of protein-containing complex) [physical interaction: PMID 24613359]